MNXR132752: carbonyl reductase (NADPH)

Reaction: 4-hydroxynon-2-enal (MNXM1371960) + NADP(+) (MNXM5) = H(+) (MNXM1) + NADPH (MNXM738702) + (E)-4-oxonon-2-enal (MNXM7935)
Mass and charge balanced.
EC numbers: 1.1.1.184 (carbonyl reductase (NADPH))

The same reaction in each source database:
- SABIO-RK 6487: H+ + NADPH + 4-Oxonon-2-enal = NADP+ + 4-Hydroxy-2-nonenal
